Candidate Homo sapiens genes, from OCR of the figure and alias matching: INPP5E, CTSL, NLN, RASA1, RGS6, PAEP, PREP, PTPN22, TCFL5, FLVCR1, PCNT, PLEC, ADRA1D

Caption: Design of the biosynthetic pathway for endophenazines in Pseudomonas chlororaphis P3. The P. chlororaphis endogenous MEP pathway is shown in blue, the P. chlororaphis phenazine synthesis pathway is shown in grey, and the endophenazines pathway from S. anulatus 9663 is shown in pink. Genes: phzH, encoding glutamine amidotransferase; ispG, encoding 4-hydroxy-3-methylbut-2-en-1-yl diphosphate synthase; ispH, encoding 4-hydroxy-3-methylbut-2-enyl diphosphate reductase; idi, encoding isopentenyl diphosphate isomerase; and ppzP, encoding prenyltransferase.
Paper: Development of Artificial Synthetic Pathway of Endophenazines in Pseudomonas chlororaphis P3. Ying Liu, et al. Biology (Basel). 2022 Mar;11(3):363. PMC8945225, F1
Pathway figure: Development of Artificial Synthetic Pathway of Endophenazines in Pseudomonas chlororaphis P3
